Organism: Bos taurus
Type: enzyme
EC: 5.3.4.1
General function: Involved in calcium ion binding
Specific function: May regulate transport of alpha4-beta2 neuronal acetylcholine receptor.

Associated metabolites
Calcium

Protein: Cysteine-rich with EGF-like domain protein 2 (gene CRELD2, UniProt Q2KIT5, BMDBP02706)